Activation of the smoothened signaling pathway by IHH, which relieves SMO inhibition by PTCH1 (Human).
GO-CAM causal activity model. Organism: Homo sapiens.

Steps, upstream to downstream:
1. morphogen activity, enabled by IHH [direct assay: PMID 21537345]
   occurs in: extracellular region [PMID 24342078]
   part of: smoothened signaling pathway (part of chondrocyte differentiation) [PMID 24342078]
   directly negatively regulates (-) step 2 (PTCH1 intramembrane lipid carrier activity) [direct assay: PMID 29995851]
2. intramembrane lipid carrier activity, enabled by PTCH1 [direct assay: PMID 37611095]
   cholesterol (located in external side of plasma membrane) => cholesterol (located in cytoplasmic side of plasma membrane) [PMID 37611095]
   occurs in: non-motile cilium membrane [GO_REF:0000024]
   part of: negative regulation of smoothened signaling pathway [PMID 37611095]
   removes input for (-) step 3 (SMO G protein-coupled receptor activity) [direct assay: PMID 37611095]
3. G protein-coupled receptor activity, enabled by SMO [direct assay: PMID 31168089]
   input: GNAI1 [PMID 31168089]
   occurs in: non-motile cilium membrane [PMID 22072986]
   part of: smoothened signaling pathway [PMID 31168089]
   small-molecule activator (+): cholesterol (located in external side of plasma membrane)
   directly positively regulates (+) step 4 (GNAI1 G protein activity) [direct assay: PMID 31168089]
4. G protein activity, enabled by GNAI1 [direct assay: PMID 33762731]
   occurs in: cytoplasmic side of plasma membrane [PMID 12135370]
   part of: adenylate cyclase-inhibiting G protein-coupled receptor signaling pathway [PMID 34239069]
Other statements:
- external side of plasma membrane

Gene products: GNAI1, IHH, PTCH1, SMO